Automatic matches of the figure's words to Homo sapiens gene names (unchecked): TLR4, ARID5A, MYD88

Caption: IL-6 synthesis and regulation of IL-6 mRNA stability by Arid5a. Pathogen-associated molecular patterns are recognized by pathogen-recognition receptors to induce proinflammatory cytokines; in this figure, TLR4 recognizes LPS and induces IL-6 mRNA via activation of the NF-κB signaling pathway. Regnase-1 promotes IL-6 mRNA degradation, whereas Arid5a inhibits destabilizing effects of regnase-1. The balance between Arid5a and regnase-1 is important for the regulation of IL-6 mRNA. MD2, myeloid differentiation protein 2; MyD88, myeloid differentiation primary response 88; IκB, inhibitor of NF-κB.
Paper: IL-6 in Inflammation, Immunity, and Disease. Toshio Tanaka, et al. Cold Spring Harb Perspect Biol. 2014 Oct;6(10):a016295. PMC4176007, F3
Pathway figure: IL-6 synthesis and regulation of IL-6 mRNA stability by Arid5a
